Left side:
- 3-amino-4-hydroxybenzaldehyde: CHEBI:78237; formula C7H7NO2, charge 0; SMILES Nc1cc(C=O)ccc1O
- acetyl-CoA [acetyl-CoA(4−)]: CHEBI:57288; formula C23H34N7O17P3S, charge -4; SMILES CC(=O)SCCNC(=O)CCNC(=O)[C@H](O)C(C)(C)COP(=O)([O-])OP(=O)([O-])OC[C@H]1O[C@@H](n2cnc3c(N)ncnc32)[C@H](O)[C@@H]1OP(=O)([O-])[O-]
Right side:
- 3-acetylamino-4-hydroxybenzaldehyde [3-acetylamino-4-hydroxybenzaldehyde(1−)]: CHEBI:140534; formula C9H8NO3, charge -1; SMILES CC(=O)Nc1cc(C=O)ccc1[O-]
- CoA [coenzyme A(4−)]: CHEBI:57287; formula C21H32N7O16P3S, charge -4; SMILES CC(C)(COP(=O)([O-])OP(=O)([O-])OC[C@H]1O[C@@H](n2cnc3c(N)ncnc32)[C@H](O)[C@@H]1OP(=O)([O-])[O-])[C@@H](O)C(=O)NCCC(=O)NCCS
- H(+) [hydron]: CHEBI:15378; formula H, charge 1; SMILES [H+]
Reaction SMILES (left to right): NC1=C(O)C=CC(C=O)=C1.CC(=O)SCCNC(=O)CCNC(=O)[C@H](O)C(C)(C)COP(=O)([O-])OP(=O)([O-])OC[C@H]1O[C@@H](N2C=NC3=C2N=CN=C3N)[C@H](O)[C@@H]1OP(=O)([O-])[O-]>>[H]C(=O)C1=CC=C([O-])C(NC(C)=O)=C1.CC(C)(COP(=O)([O-])OP(=O)([O-])OC[C@H]1O[C@@H](N2C=NC3=C2N=CN=C3N)[C@H](O)[C@@H]1OP(=O)([O-])[O-])[C@@H](O)C(=O)NCCC(=O)NCCS.[H+]
Status: approved, chemically balanced.

Literature: PMID:17158669

These participants make up RHEA:14241: 3-amino-4-hydroxybenzaldehyde + acetyl-CoA = 3-acetylamino-4-hydroxybenzaldehyde + CoA + H(+)
Gene Ontology function: GO:0004060 arylamine N-acetyltransferase activity
Cross-references: MetaCyc RXN-13871
Specific form of: an arylamine + acetyl-CoA = an N-acetylarylamine + CoA (RHEA:16613)
